Tiagabine Predicted Metabolism Pathway new (PW176146)

Organism: Homo sapiens
Category: Metabolic

Summary:
Metabolites of Tiagabine are predicted with biotransformer.

Proteins:
Cytochrome P450 3A4 (CYP3A4, P08684)

Compounds and other labels in the diagram:
Liver; Tiagabine

References:
PMID 35536252